A drug

[Properties]
  Formula: C16H20F3N5O4S
  Exact mass: 435.1188
  Mol weight: 435.42

[Efficacy]
  Cardiotonic

Name of this drug: Danicamtiv (USAN/INN)
KEGG drug D11824

[Comment]
  Treatment of heart failure

[Cross-references]
  CAS: 1970972-74-7
  PubChem: 405226689
